A drug

Properties:
* Formula: C38H67NO10
* Exact mass: 697.4765
* Mol weight: 697.94

Efficacy:
* Prokinetic, Motilin receptor agonist

Targets:
* MLNR

Pathways of the targets:
* Neuroactive ligand-receptor interaction (hsa04080)

This drug is Alemcinal (USAN/INN).
KEGG drug D02801

Classification:
* Target-based classification of drugs > G Protein-coupled receptors > Rhodopsin family > Motilin > MLNR

Comment:
* Erythromycin derivative

Cross-references:
* CAS: 150785-53-8
* PubChem: 17396959
* LigandBox: D02801
